MNXR178278: RXN-8984.c

Reaction: H2 + conhydrinone = gamma-Coniceine + H2O
Mass and charge balanced.
Compounds:
- H2 (MNXM1108018; chebi:18276), H2, charge 0, SMILES [H][H]
- conhydrinone (MNXM97500; chebi:139381), C8H15NO, charge 0, SMILES CCC(=O)C1CCCCN1
- gamma-Coniceine (MNXM5994; chebi:10561), C8H15N, charge 0, SMILES CCCC1=NCCCC1
- H2O (WATER; mnx:WATER), H2O, charge 0, SMILES [H]O[H]

The same reaction in each source database:
- ModelSEED rxn28411 (RXN-8984.c): H2O + gamma-Coniceine = H2 + conhydrinone
